cyaB regulon
Pseudomonas aeruginosa PAO1, Abasy Atlas

Regulator gene: PA3217, protein CyaB

Activated targets (1):
- exsA (PA1713), transcriptional regulator ExsA: strong evidence
